Organism: African swine fever virus (isolate Tick/Malawi/Lil 20-1/1983) (ASFV)

Sub-pathway: farnesyl diphosphate from geranyl diphosphate and isopentenyl diphosphate
Step 1 of 1: Trans-prenyltransferase, gene Mal-082, UniProt Q8V9T7, EC 2.5.1.-, 2.5.1.1, 2.5.1.29, 2.5.1.10
  isopentenyl diphosphate + dimethylallyl diphosphate = (2E)-geranyl diphosphate + diphosphate [RHEA:22408]
  isopentenyl diphosphate + (2E)-geranyl diphosphate = (2E,6E)-farnesyl diphosphate + diphosphate [RHEA:19361]
  isopentenyl diphosphate + (2E,6E)-farnesyl diphosphate = (2E,6E,10E)-geranylgeranyl diphosphate + diphosphate [RHEA:17653]
  isopentenyl diphosphate + (2E,6E,10E)-geranylgeranyl diphosphate = (2E,6E,10E,14E)-geranylfarnesyl diphosphate + diphosphate [RHEA:25694]
  Cofactors: Mg(2+)
  Location: Host endoplasmic reticulum. Host membrane; Single-pass membrane protein

Pathway: farnesyl diphosphate biosynthesis (isoprenoid biosynthesis) in African swine fever virus (isolate Tick/Malawi/Lil 20-1/1983) (ASFV).
